IRGM governs the core autophagy machinery to conduct antimicrobial defense (Human)
GO-CAM causal activity model. Organism: Homo sapiens.

Activities in causal order:
1. G protein activity, enabled by IRGM [direct assay: PMID 30612879]
   part of: defense response to bacterium [PMID 25891078]
   directly positively regulates (+) step 4 (IRGM protein-macromolecule adaptor activity) [direct assay: PMID 29420192]; step 2 (IRGM protein serine/threonine kinase activator activity) [direct assay: PMID 29420192]

2. protein serine/threonine kinase activator activity, enabled by IRGM [direct assay: PMID 25891078]
   input: PRKAA1 [PMID 25891078]
   part of: defense response to bacterium (part of positive regulation of autophagy) [PMID 25891078]
   directly positively regulates (+) step 3 (PRKAA1 protein serine/threonine kinase activity) [direct assay: PMID 25891078]

3. protein serine/threonine kinase activity, enabled by PRKAA1 [direct assay: PMID 25891078]
   input: ULK1 [PMID 25891078]; BECN1 [PMID 25891078]
   part of: positive regulation of autophagy [PMID 25891078]
   directly positively regulates (+) step 5 (ULK1 protein serine/threonine kinase activity) [direct assay: PMID 25891078]

4. protein-macromolecule adaptor activity, enabled by IRGM [direct assay: PMID 25891078]
   input: BECN1 [PMID 25891078]; ULK1 [PMID 25891078]
   part of: defense response to bacterium (part of protein-containing complex assembly (part of positive regulation of autophagy)) [PMID 25891078]
   directly positively regulates (+) step 5 (ULK1 protein serine/threonine kinase activity) [direct assay: PMID 25891078]; step 6 (BECN1 protein-macromolecule adaptor activity) [direct assay: PMID 25891078]

5. protein serine/threonine kinase activity, enabled by ULK1 [direct assay: PMID 25891078]
   input: BECN1 [PMID 25891078]
   occurs in: autophagosome [PMID 17595159]
   part of: autophagosome assembly (part of autophagy) [PMID 28890335]
   directly positively regulates (+) step 6 (BECN1 protein-macromolecule adaptor activity) [direct assay: PMID 25891078]

6. protein-macromolecule adaptor activity, enabled by BECN1 [direct assay: PMID 25891078]
   occurs in: autophagosome [PMID 23798385]
   part of: protein-containing complex assembly (part of autophagy) [PMID 25891078]

Gene products: BECN1, IRGM, PRKAA1, ULK1